MNXR184834: (E3-independent) E2 ubiquitin-conjugating enzyme

Reaction: S-ubiquitinyl-E3-independent-E2-Cys + Protein-L-lysine = 4 H(+) + an [L-cysteine desulfurase] + N6-monoubiquitinyl-[protein]-L-lysine
Mass and charge balanced.
Compounds:
- S-ubiquitinyl-E3-independent-E2-Cys (MNXM1091449; seedM:cpd36905), C5H9N2O2S*3, charge 2, SMILES [*][NH2+]CC(=O)SC[C@H]([NH2+][*])C([*])=O
- Protein-L-lysine (MNXM680858; seedM:cpd27940), C6H14N2O*2, charge 2, SMILES [*][NH2+][C@@H](CCCC[NH3+])C([*])=O
- H(+) (MNXM1; mnx:PROTON), H, charge 1, SMILES [H+]
- an [L-cysteine desulfurase] (MNXM6308; metacycM:L-Cysteine-Desulfurases), C3H5NOS*2, charge 0, SMILES [*]N[C@@H](CS)C([*])=O
- N6-monoubiquitinyl-[protein]-L-lysine (MNXM6407; chebi:134522), C8H14N3O2*3, charge 0, SMILES [*]NCC(=O)NCCCC[C@H](N[*])C([*])=O
EC numbers: 2.3.2.24 ((E3-independent) E2 ubiquitin-conjugating enzyme)

The same reaction in each source database:
- ModelSEED rxn42877: Protein-L-lysine + S-ubiquitinyl-E3-independent-E2-Cys = L-Cysteine-Desulfurases + PROTEIN-N-UBIQUITYL-LYSINE
